Organism: Homo sapiens

Regulation collected from pathway and interaction resources:
ITGAV+ITGB3 complex acts on [this gene product] [CellChatDB, CellPhoneDB, ICELLNET; PMID 31462748, 16982628, 28968187]
SDC1 (Syndecan-1) acts on [this gene product] [CellChatDB, CellPhoneDB, ICELLNET; PMID 31462748, 30477585]
SDC2 (Syndecan-2) acts on [this gene product] [CellChatDB, CellPhoneDB, ICELLNET; PMID 31462748, 30477585]
HAPLN1 (Hyaluronan and proteoglycan link protein 1) acts on [this gene product] [Cellinker, Wojtowicz2020; PMID 32822567]
SIGLEC9 (Sialic acid-binding Ig-like lectin 9) acts on [this gene product] [Cellinker, Wojtowicz2020; PMID 32822567]
WNT7A (Protein Wnt-7a) acts on [this gene product] [Cellinker; PMID 28289266]
WNT7B (Protein Wnt-7b) acts on [this gene product] [Cellinker; PMID 28289266]
Binding partners, no direction known: DLG1 [HINT, Lit-BM-17; PMID 15021905, 24550280]

Intercellular roles and location: adhesion, cell adhesion, cell surface, extracellular, intracellular, matrix adhesion, plasma membrane, plasma membrane transmembrane, receptor, transmembrane

Target: ADGRA2
Identifier: Q96PE1
Protein name: Adhesion G protein-coupled receptor A2